Reaction: [Reduced NADPH---hemoprotein reductase] (MNXM728239) + O2 (MNXM735438) + 11-hydroxyferruginol (MNXM745645) = [Oxidized NADPH---hemoprotein reductase] (MNXM729103) + 11,20-dihydroxyferruginol (MNXM745660) + H2O (WATER)
Not balanced or not checked.
Compounds:
- [Reduced NADPH---hemoprotein reductase] (MNXM728239; keggC:C03024)
- O2 (MNXM735438; chebi:15379), O2, charge 0, SMILES O=O
- 11-hydroxyferruginol (MNXM745645; chebi:138942), C20H30O2, charge 0, SMILES CC(C)C1=C(O)C(O)=C2C(=C1)CC[C@H]1C(C)(C)CCC[C@]21C
- [Oxidized NADPH---hemoprotein reductase] (MNXM729103; keggC:C03161)
- 11,20-dihydroxyferruginol (MNXM745660; chebi:138965), C20H30O3, charge 0, SMILES CC(C)C1=CC2=C(C(O)=C1O)[C@@]1(CO)CCCC(C)(C)[C@@H]1CC2
- H2O (WATER; mnx:WATER), H2O, charge 0, SMILES [H]O[H]

The same reaction in each source database:
- KEGG: 11-Hydroxyferruginol + [Reduced NADPH---hemoprotein reductase] + Oxygen <=> 11,20-Dihydroxyferruginol + [Oxidized NADPH---hemoprotein reductase] + H2O

Names: 11-hydroxyferruginol,[reduced NADPH---hemoprotein reductase]:oxygen oxidoreductase (11,20-dihydroxyferruginol forming); 11-hydroxysugiol 20-monooxygenase
EC numbers: 1.14.14.67 (11-hydroxysugiol 20-monooxygenase)
Source identifiers: KEGG R11987
MetaNetX MNXR163583
